Organism: Buchnera aphidicola subsp. Schlechtendalia chinensis

Sub-pathway: L-valine from pyruvate
Step 1 of 4: Acetolactate synthase large subunit, gene ilvI, UniProt Q9RQ65, EC 2.2.1.6
  2 pyruvate + H(+) = (2S)-2-acetolactate + CO2 [RHEA:25249]
  Cofactors: Mg(2+), thiamine diphosphate
Step 2 of 4: Ketol-acid reductoisomerase (NADP(+)), gene ilvC, UniProt Q9RQ51, EC 1.1.1.86
  (2R)-2,3-dihydroxy-3-methylbutanoate + NADP(+) = (2S)-2-acetolactate + NADPH + H(+) [RHEA:22068]
  (2R,3R)-2,3-dihydroxy-3-methylpentanoate + NADP(+) = (S)-2-ethyl-2-hydroxy-3-oxobutanoate + NADPH + H(+) [RHEA:13493]
  Cofactors: Mg(2+)
  Function: Involved in the biosynthesis of branched-chain amino acids (BCAA). Catalyzes an alkyl-migration followed by a ketol-acid reduction of (S)-2-acetolactate (S2AL) to yield (R)-2,3-dihydroxy-isovalerate. In the isomerase reaction, S2AL is rearranged via a Mg-dependent methyl migration to produce 3-hydroxy-3-methyl-2-ketobutyrate (HMKB). In the reductase reaction, this 2-ketoacid undergoes a metal-dependent reduction by NADPH to yield (R)-2,3-dihydroxy-isovalerate.
  Evidence for the pathway: by sequence model
Step 3 of 4: Dihydroxy-acid dehydratase, gene ilvD, UniProt Q9RQ52, EC 4.2.1.9
  (2R)-2,3-dihydroxy-3-methylbutanoate => 3-methyl-2-oxobutanoate + H2O [RHEA:24809]
  (2R,3R)-2,3-dihydroxy-3-methylpentanoate => (S)-3-methyl-2-oxopentanoate + H2O [RHEA:27694]
  Cofactors: [2Fe-2S] cluster, Mg(2+)
  Function: Functions in the biosynthesis of branched-chain amino acids. Catalyzes the dehydration of (2R,3R)-2,3-dihydroxy-3-methylpentanoate (2,3-dihydroxy-3-methylvalerate) into 2-oxo-3-methylpentanoate (2-oxo-3-methylvalerate) and of (2R)-2,3-dihydroxy-3-methylbutanoate (2,3-dihydroxyisovalerate) into 2-oxo-3-methylbutanoate (2-oxoisovalerate), the penultimate precursor to L-isoleucine and L-valine, respectively.
  Evidence for the pathway: by sequence model

Pathway: L-valine biosynthesis (amino-acid biosynthesis) in Buchnera aphidicola subsp. Schlechtendalia chinensis.
